Curated chemical-gene interactions, Comparative Toxicogenomics Database
Organism: Homo sapiens

The compound results in decreased expression of mRNA:
- ATM, ATR, BRCA2, CHEK1, CHEK2 (PMID 27601420)

The compound results in increased activity of protein:
- NR1I2 (PMID 25680588)
- NR1I3 (PMID 28927721)

The compound affects the expression of mRNA:
- BRCA1 (PMID 27601420)

The compound results in decreased expression of protein:
- BRCA1 (PMID 27601420)

Interactions in context:
- the compound binds to and results in increased activity of ESR1 protein (PMID 17175556)

Effects on cell and tissue processes:
- the compound results in increased cellular response to DNA damage stimulus, in Mammary Glands, Human, Epithelial Cells (PMID 27601420)
- the compound results in increased mammary gland epithelial cell proliferation, in Mammary Glands, Human, Epithelial Cells (PMID 27601420)

Compound: octamethylcyclotetrasiloxane (MeSH C024064)
